Pathway: betaine biosynthesis via choline pathway
Organism: Marinomonas sp. (strain MWYL1)

Class: Amine and polyamine biosynthesis

Sub-pathway: betaine from betaine aldehyde
Step 1 of 1: Betaine aldehyde dehydrogenase, gene betB (Mmwyl1_4080), UniProt A6W2P7, EC 1.2.1.8
  betaine aldehyde + NAD(+) + H2O => glycine betaine + NADH + 2 H(+) [RHEA:15305]
  Cofactors: K(+)
  Evidence for the pathway: by sequence model
